Compound: Tazettine
KEGG compound C12179
Also called: Sekisanin

## Properties
  Formula: C18H21NO5
  Exact mass: 331.1420
  Mol weight: 331.36

## Classification
  Phytochemical compounds > Alkaloids > Alkaloids derived from tryptophan and anthranilic acid > Indole alkaloids
  Natural toxins > Phytotoxins > Alkaloids > Isoquinoline alkaloids

## Cross-references
  CAS: 507-79-9
  PubChem: 14325
  ChEBI: 32185
  KNApSAcK: C00024438
  NIKKAJI: J12.225D
